KRT33B (Homo sapiens): relations recorded in Comparative Toxicogenomics Database
This database curates links between chemicals and genes. Its gene-to-gene pairs are inferred by rule, often only because both genes are linked to the same chemical, so the cited papers may not show a direct effect.

KRT33B has its state changed by ADIPOQ [PMID 19081562, 27156127]; AKR1C3 [PMID 19010312, 20036328, 27156127]; BMP15 [PMID 22366471, 27156127]; BMP2 [PMID 23313114, 27156127]; CGA [PMID 19501113, 20378682, 22451503, 27156127]; CGB3 [PMID 8263139, 18191855, 19368227, 20130263, 22429990, 22461451 and 2 more]; CGB5 [PMID 8263139, 18191855, 19368227, 20130263, 22429990, 22461451 and 2 more]; CGB8 [PMID 8263139, 18191855, 19368227, 20130263, 22429990, 22461451 and 2 more]; COMT [PMID 15288375, 27156127]; CYP19A1 [PMID 9435150, 16024248, 16030167, 16054388, 16569475, 21259292 and 4 more]; CYP1A1 [PMID 27156127, 31374317]; CYP2C19 [PMID 9714305, 27156127]; ESR1 [PMID 16061840, 27156127]; ESRRA [PMID 20351196, 27156127]; FGF8 [PMID 27156127]; FGF9 [PMID 22798350, 27156127]; FSHB [PMID 8263139, 17028438, 18535249, 19081562, 19501113, 22067323 and 12 more]; GDF9 [PMID 22366471, 27156127]; HSD17B1 [PMID 16054388, 18855374, 27156127]; HSD17B12 [PMID 16166196, 17280614, 17641292, 27156127]; HSD17B2 [PMID 16054388, 27156127]; HSD17B4 [PMID 16054388, 27156127]; HSD17B7 [PMID 16054388, 27156127]; IGF1 [PMID 17656051, 19081562, 21239528, 21315524, 22798350, 23152920 and 2 more]; IGF2 [PMID 24055520, 27156127].
KRT33B has its state changed by LHB [PMID 8263139, 19394185, 23433069, 27156127]; NAMPT [PMID 23315983, 27156127]; PRL [PMID 2943108, 12650681, 27156127]; SULT1E1 [PMID 27156127]; TGFB1 [PMID 18635743, 27156127]; TNF [PMID 16030167, 27156127].
KRT33B is affected by 17beta-estradiol [PMID 27156127]; CGP 52608 [PMID 28238834]; Lactic Acid [PMID 30851411]; N-methyl-4-phenylpyridinium [PMID 24810058]; benzo[a]pyrene [PMID 27901495]; bis(2-ethylhexyl) phthalate [PMID 31163220]; crocidolite asbestos [PMID 25351596]; folic acid [PMID 21867686]; methylisothiazolinone [PMID 31629900]; potassium chromate [PMID 22714537]; silicon dioxide [PMID 25351596].
KRT33B is in a complex with ESR1; RORA.